Curated chemical-gene interactions, Comparative Toxicogenomics Database
Organism: Homo sapiens

The compound binds to protein modified form:
- AGT (PMID 31144504)

The compound results in decreased activity of protein:
- AKR1B10 (PMID 19013440)

The compound analog binds to protein:
- PKM (PMID 27978618)

Interactions in context:
- the compound binds to and results in increased lipidation of AGT protein modified form (PMID 26111765)
- the compound promotes the reaction [pyruvamide binds to AGT protein modified form] (PMID 31144504)
- AGT protein modified form binds to the compound (PMID 20977208)
- AGT protein modified form results in increased chemical synthesis of [the compound binds to AGT protein modified form] (PMID 31144504)
- AGT protein modified form results in increased chemical synthesis of [the compound binds to Glutathione] (PMID 31144504)
- [AGT protein modified form results in increased chemical synthesis of Lipid Peroxides] which results in increased abundance of the compound (PMID 31144504)
- AKR1B10 protein results in increased metabolism of the compound (PMID 27417252)
- AKR1B10 protein results in increased reduction of the compound (PMID 19013440)
- Oleanolic Acid inhibits the reaction [AKR1B10 protein results in increased metabolism of the compound] (PMID 27417252)
- AKR1C3 protein results in increased metabolism of the compound (PMID 28025170)
- GSTP1 protein affects the metabolism of [the compound co-treated with Glutathione] (PMID 15528046)
- the compound binds to and results in decreased activity of PKM protein (PMID 27978618)
- the compound promotes the reaction [PKM protein binds to PKM protein] (PMID 27978618)

Effects on cell and tissue processes:
- the compound results in increased cell death, in HEK293 Cells (PMID 28025170)
- AKR1C3 protein inhibits the reaction [the compound results in increased cell death], in HEK293 Cells (PMID 28025170)
- [the compound binds to Glutathione] which results in increased glutathione derivative biosynthetic process, in Endothelium, Vascular, Cell Line (PMID 31144504)

Compound: 4-oxo-2-nonenal (MeSH C403894)
